EC 1.14.14.147: 22alpha-hydroxysteroid 23-monooxygenase (BRENDA)
KEGG pathways: Biosynthesis of secondary metabolites; Brassinosteroid biosynthesis
MetaCyc pathways: brassinolide biosynthesis I; brassinolide biosynthesis II

Protein in Arabidopsis thaliana: CYP90C1 (Q9M066) [Ohnishi 2006]; studied in [Polko 2013]
Natural substrates and products in Arabidopsis thaliana: (22S,24R)-22-hydroxy-5alpha-ergostan-3-one + [reduced NADPH-hemoprotein reductase] + O2 -> 3-dehydro-6-deoxoteasterone + [oxidized NADPH-hemoprotein reductase] + H2O (i.e (22S)-22-hydroxycampest-4-en-3-one. C-23 hydroxylation shortcuts bypass campestanol, 6-deoxocathasterone, and 6-deoxoteasterone and lead directly from (22S,24R)-22-hydroxy-5alpha-ergostan-3-one and 3-epi-6-deoxocathasterone to 3-dehydro-6-deoxoteasterone and 6-deoxotyphasterol) [Ohnishi 2006]; 3-epi-6-deoxocathasterone + [reduced NADPH-hemoprotein reductase] + O2 -> 6-deoxotyphasterol + [oxidized NADPH-hemoprotein reductase] + H2O (C-23 hydroxylation shortcuts bypass campestanol, 6-deoxocathasterone, and 6-deoxoteasterone and lead directly from (22S,24R)-22-hydroxy-5alpha-ergostan-3-one and 3-epi-6-deoxocathasterone to 3-dehydro-6-deoxoteasterone and 6-deoxotyphasterol) [Ohnishi 2006]; typhasterol + [reduced NADPH-hemoprotein reductase] + O2 -> castasterone + [oxidized NADPH-hemoprotein reductase] + H2O [Polko 2013]
Substrates and products in Arabidopsis thaliana: (22S)-22-hydroxycampest-4-en-3-one + [reduced NADPH-hemoprotein reductase] + O2 -> (22R,23R)-22,23-dihydroxycampest-4-en-3-one + [oxidized NADPH-hemoprotein reductase] + H2O [Ohnishi 2006]; (22S)-22-hydroxycampest-4-en-3-one + [reduced NADPH-hemoprotein reductase] + O2 -> (22R,23R)-22,23-dihydroxycampest-4-en-3-one + [oxidized NADPH-hemoprotein reductase] + H2O (i.e. (22S,24R)-22-hydroxyergost-4-en-3-one) [Ohnishi 2006]; (22S)-22-hydroxycampesterol + [reduced NADPH-hemoprotein reductase] + O2 -> (22R,23R)-22,23-dihydroxycampesterol + [oxidized NADPH-hemoprotein reductase] + H2O [Ohnishi 2006]; (22S,24R)-22-hydroxy-5alpha-ergostan-3-one + [reduced NADPH-hemoprotein reductase] + O2 -> 3-dehydro-6-deoxoteasterone + [oxidized NADPH-hemoprotein reductase] + H2O [Ohnishi 2006]; 3-epi-6-deoxocathasterone + [reduced NADPH-hemoprotein reductase] + O2 -> 6-deoxotyphasterol + [oxidized NADPH-hemoprotein reductase] + H2O [Ohnishi 2006]; 6-deoxocathasterone + [reduced NADPH-hemoprotein reductase] + O2 -> 6-deoxoteasterone + [oxidized NADPH-hemoprotein reductase] + H2O [Ohnishi 2006]
Cofactors in Arabidopsis thaliana: cytochrome P450 [Ohnishi 2006]
KM in Arabidopsis thaliana: 0.00106 mM for 3-epi-6-deoxocathasterone (pH 7.3, 30°C, enzyme CYP90D1) [Ohnishi 2006]; 0.00494 mM for (22S)-22-hydroxycampest-4-en-3-one (pH 7.3, 30°C) [Ohnishi 2006]; 0.00661 mM for 3-epi-6-deoxocathasterone (pH 7.3, 30°C) [Ohnishi 2006]; 0.00861 mM for (22S,24R)-22-hydroxy-5alpha-ergostan-3-one (pH 7.3, 30°C) [Ohnishi 2006]; 0.0169 mM for 6-deoxocathasterone (pH 7.3, 30°C, enzyme CYP90D1) [Ohnishi 2006]; 0.0181 mM for (22S)-22-hydroxycampesterol (pH 7.3, 30°C, enzyme CYP90D1) [Ohnishi 2006]; 0.0194 mM for (22S)-22-hydroxycampesterol (pH 7.3, 30°C) [Ohnishi 2006]; 0.0359 mM for 6-deoxocathasterone (pH 7.3, 30°C) [Ohnishi 2006]; 0.73 mM for (22S,24R)-22-hydroxy-5alpha-ergostan-3-one (pH 7.3, 30°C, enzyme CYP90D1) [Ohnishi 2006]; 0.77 mM for (22S)-22-hydroxycampest-4-en-3-one (pH 7.3, 30°C, enzyme CYP90D1) [Ohnishi 2006]
kcat in Arabidopsis thaliana: 0.0018 s-1 for (22S)-22-hydroxycampesterol (pH 7.3, 30°C) [Ohnishi 2006]; 0.002 s-1 for (22S)-22-hydroxycampesterol (pH 7.3, 30°C, enzyme CYP90D1) [Ohnishi 2006]; 0.0023 s-1 for 6-deoxocathasterone (pH 7.3, 30°C) [Ohnishi 2006]; 0.0048 s-1 for 6-deoxocathasterone (pH 7.3, 30°C, enzyme CYP90D1) [Ohnishi 2006]; 0.017 s-1 for (22S)-22-hydroxycampest-4-en-3-one (pH 7.3, 30°C, enzyme CYP90D1) [Ohnishi 2006]; 0.018 s-1 for 3-epi-6-deoxocathasterone (pH 7.3, 30°C, enzyme CYP90D1) [Ohnishi 2006]; 0.021 s-1 for (22S,24R)-22-hydroxy-5alpha-ergostan-3-one (pH 7.3, 30°C, enzyme CYP90D1) [Ohnishi 2006]; 0.023 s-1 for (22S)-22-hydroxycampest-4-en-3-one (pH 7.3, 30°C) [Ohnishi 2006]; 0.046 s-1 for (22S,24R)-22-hydroxy-5alpha-ergostan-3-one (pH 7.3, 30°C) [Ohnishi 2006]; 0.05 s-1 for 3-epi-6-deoxocathasterone (pH 7.3, 30°C) [Ohnishi 2006]
Function in Arabidopsis thaliana: metabolism (the enzyme catalyses C-23 hydroxylation of several brassinosteroids, phytohormones involved in, for example, organ growth, cell expansion, cell division, and responses to abiotic and biotic stresses) [Polko 2013]
pH optimum in Arabidopsis thaliana: 7.3 (assay at) [Ohnishi 2006]
Temperature optimum in Arabidopsis thaliana: 30 °C (assay at) [Ohnishi 2006]
Cloning in Arabidopsis thaliana: heterologous expression in the baculovirus/insect cell system [Ohnishi 2006]
Names used in Arabidopsis thaliana: CYP90C1/ROTUNDIFOLIA3 [Ohnishi 2006]; CYP90D1 [Ohnishi 2006]; cytochrome P450 90C1 [Ohnishi 2006]; CYP90C1 [Polko 2013]; ROT3 (rotundifolia3, gene name) [Polko 2013]

References:
[Ohnishi 2006] Ohnishi, T.; Szatmari, A.M.; Watanabe, B.; Fujita, S.; Bancos, S.; Koncz, C.; Lafos, M.; Shibata, K.; Yokota, T.; Sakata, K.; Szekeres, M.; Mizutani M. C-23 hydroxylation by Arabidopsis CYP90C1 and CYP90D1 reveals a novel shortcut in brassinosteroid biosynthesis (2006), Plant Cell, 18, 3275-3288.
[Polko 2013] Polko, J.K.; Pierik, R.; van Zanten, M.; Tarkowska, D.; Strnad, M.; Voesenek, L.A.; Peeters, A.J. Ethylene promotes hyponastic growth through interaction with rotundifolia3/CYP90C1 in Arabidopsis (2013), J. Exp. Bot., 64, 613-624.